Pentose and glucuronate interconversion in Chromohalobacter israelensis (strain ATCC BAA-138 / DSM 3043 / CIP 106854 / NCIMB 13768 / 1H11) (Chromohalobacter salexigens)

Class: Carbohydrate metabolism

Member: Mannonate dehydratase, gene uxuA (Csal_2980), UniProt Q1QT83, EC 4.2.1.8
  D-mannonate = 2-dehydro-3-deoxy-D-gluconate + H2O [RHEA:20097]
  Cofactors: Fe(2+), Mn(2+)
  Function: Catalyzes the dehydration of D-mannonate.
  Evidence for the pathway: by sequence model
